MNXR120780: reaction in the MetaNetX namespace

Reaction: C30-mycocerosyl-[mycocerosic acid synthase] + H2O = H(+) + a holo-[mycocerosic acid synthase] + C30 mycocerosate
Mass and charge balanced.
EC numbers: 3.1.2.M1

The same reaction in each source database:
- MetaCyc RXN-17250: C30-mycocerosyl-[mycocerosic acid synthase] + H2O = C30 mycocerosate + a holo-[mycocerosic acid synthase] + H+
